Organism: Homo sapiens
Source: HGNC, mainclass

Members (4):
1. FTH1, FTHL17, FTL, FTMT

Category: Ferritin chains